1,1,1,2-tetrafluoro-2-chloroethane
Rattus norvegicus, Comparative Toxicogenomics Database, MeSH C072959

Interactions in context:
- CYP2E1 protein results in increased metabolism of 1,1,1,2-tetrafluoro-2-chloroethane (PMID 1686224)
